Organism: Rattus norvegicus
Source: PhosphoSitePlus regulatory sites

Modified sites with a known effect (2):
- S635 phosphorylation: PIPIMPAsPQKGHAV | function: activity, induced; intracellular localization | process: cell cycle regulation; autophagy, induced; cell growth, induced; apoptosis, induced | PMID 17301055; 23798729; 29704468; 32883957; 32911435; 33014221; 33603953; 36315519; 36805606; 37674165; 38287382
- S656 phosphorylation: VPVARKLsAREQRDC | function: molecular association, regulation; intracellular localization | process: autophagy, induced; apoptosis, inhibited; autophagy, inhibited; cytoskeletal reorganization | protein binding: FIS1 (induced) | PMID 17721437; 18695047; 21637291; 29313986; 33624140; 35562960; 36805606

Protein: Dnm1l (dynamin 1-like)
Protein type: Apoptosis; EC 3.6.5.5; Endoplasmic reticulum; Hydrolase; Microtubule-binding; Mitochondrial; Motor
UniProt: O35303
